Organism: Mus musculus
Source: CellChatDB v2

Ligand -> receptor pairs (+ joins subunits):
1. Pdcd1lg2 -> Pdcd1 (cell-cell contact; PMID 23954143)

Ligand-side genes: Pdcd1lg2 (Programmed cell death 1 ligand 2)
Receptor genes: Pdcd1 (Programmed cell death protein 1)

Signalling family: PDL2 signalling